Reaction: an aldehyde + hydrogen cyanide = an aromatic (S)-hydroxynitrile
Not balanced or not checked.

The same reaction in each source database:
- Rhea: a monosubstituted aliphatic (S)-hydroxynitrile = an aldehyde + hydrogen cyanide

Names: (S)-hydroxynitrile lyase
EC numbers: 4.1.2.47 ((S)-hydroxynitrile lyase)
Source identifiers: Rhea 56588
MetaNetX MNXR170752
